IKI3 (SGD:S000004376)
GO-CAM causal activity model. Organism: Saccharomyces cerevisiae S288C.

Annotated activities:
- IKI3 acts in regulation of transcription by RNA polymerase II [mutant phenotype: PMID 11689709]
- IKI3 acts in tRNA wobble uridine modification [mutant phenotype: PMID 18755837]
- IKI3 has tRNA binding [direct assay: PMID 24750273]
Other statements:
- IKI3 (located in cytoplasm) [direct assay: PMID 12139626]
- IKI3 (located in nucleus) [direct assay: PMID 12139626]
- IKI3 (part of elongator holoenzyme complex) [direct assay: PMID 11689709]